Reaction catalysed:
- 2-dehydro-3-deoxy-L-galactonate + NAD(+) = 3-deoxy-D-glycero-2,5-hexodiulosonate + NADH + H(+)
Rhea reactions: 2-dehydro-3-deoxy-L-galactonate + NAD(+) = 3-deoxy-D-glycero-2,5-hexodiulosonate + NADH + H(+) (RHEA:47988)
Cofactors recorded on its proteins: Zn(2+) (1)

Swiss-Prot proteins (1 in 1 organisms):
- Pseudoalteromonas atlantica (strain T6c / ATCC BAA-1087): Patl_2551 (Q15SS1)

This is EC 1.1.1.389, 2-dehydro-3-deoxy-L-galactonate 5-dehydrogenase.
Class: Oxidoreductases (EC 1.-.-.-) > Acting on the CH-OH group of donors (EC 1.1.-.-) > With NAD(+) or NADP(+) as acceptor (EC 1.1.1.-)
Comments:
- The enzyme, characterized from agarose-degrading bacteria, is involved in a degradation pathway for 3,6-anhydro-alpha-L-galactopyranose, a major component of the polysaccharides of red macroalgae.
